Caption: Enzymes involved in proximal pyruvate metabolism. Pyruvate plays an essential role in central carbon metabolism. Pyruvate is generated from several sources, including the oxidation of lactate, the transamination of alanine, or as the terminal product of glycolysis. Entry of pyruvate into the mitochondrial matrix is mediated by the MPC. Once in the matrix, pyruvate can be converted to acetyl-CoA or oxaloacetate. Oxaloacetate can enter the citric acid cycle to replenish intermediates, or be converted to phosphoenolpyruvate as part of the gluconeogenic pathway. Phosphoenolpyruvate can be formed from oxaloacetate by PEPCK within the mitochondria or within the cytoplasm. The molecular structures of pyruvate and related metabolites, as well the names of the enzymes involved in their catalysis, are shown. PK pyruvate kinase, LDH lactate dehydrogenase, ALT alanine aminotransferase, MPC mitochondrial pyruvate carrier, PDH pyruvate dehydrogenase, CoA Coenzyme A, IMS mitochondrial inner membrane space, PEPCK phosphoenolpyruvate carboxykinase
Paper: Regulation of pyruvate metabolism and human disease. Lawrence R. Gray, et al. Cell Mol Life Sci. 2014;71(14):2577-2604. PMC4059968, F1
Pathway figure: Enzymes involved in proximal pyruvate metabolism
